Emerging biology of sphingosine-1-phosphate: its role in pathogenesis and therapy
Emerging biology of sphingosine-1-phosphate: its role in pathogenesis and therapy. Richard L. Proia, et al. J Clin Invest. 2015 Apr 1;125(4):1379-1387. PMC4409021, Figure 1

Sphingomyelin (SM) and glycosphingolipids (GSL) are localized to plasma membrane microdomains. Degradation of plasma membrane sphingolipids into ceramide (Cer) and then ultimately to sphingosine (Sph) occurs in lysosomes and at the plasma membrane. Phosphorylation mediated by sphingosine kinases leads to the formation of S1P, which follows one of three pathways: (a) S1P is exported by transporters, such as SPNS2, where it can interact with its GPCRs (S1P1–S1P5) on the cell surface; (b) S1P is degraded by S1P lyase into hexadecenal (Hex) and phosphoethanolamine (PE), which are shunted into the glycerolipid biosynthetic pathway; or (c) S1P is dephosphorylated by S1P phosphatase for recycling of sphingosine into ceramide synthesis. S1PR, S1P receptor; S1Pase, S1P phosphatase.
